PPARG: pathway-derived functional interactions
Reactome functional interaction network. Organism: Homo sapiens.

PPARG acts on [activation, inhibition, same complex, shared input] HDAC3.
PPARG acts on [activation, inhibition] TNF.
PPARG acts on [expression control, same complex, same reaction, shared input] MED1, NCOA6.
PPARG acts on [expression control, same complex, shared input] PPARGC1A.
PPARG acts on [expression control] ACAA1, ACOX1, ADIPOR1, APOA1, APOB, APOE, BCL2, CD36, CD83, CDKN1A, CPT1B, CYP19A1, CYP27A1, CYP4A11, DBI, EDN1, EGFR, FCER1A, GADD45A, GADD45B, LIPA, LPL, MAP4K2, MMP9, NR1D1, NR1H3, PCK1, POU2F1, PTGER4, PTHLH, RARB, SAT1, SMAD3, TNFRSF11B, UCP1, UGT1A10, VEGFA.
PPARG acts on and is acted on by [expression control] ESR1.
PPARG acts on and is inhibited (-) by [activation, inhibition] CHD3, CHD4, HDAC1, HDAC2, HDAC5, HDAC7, MBD3, MECOM, MTA1, MTA2, MTA3, NR2E1, RBBP4, RBBP7, SALL4, SNAI1, SNAI2, TGFB1, WNT1, WNT10B, ZNF423.
PPARG inhibits (-) [inhibition, same complex, same reaction, shared input] RXRA.
PPARG inhibits (-) and is acted on by [activation, inhibition, same reaction] CEBPA.
PPARG inhibits (-) and is acted on by [activation, inhibition, shared input] FOS.
PPARG is acted on by [activation, same complex, shared input] NCOR1, NCOR2, NFATC1, NFATC2, NFATC3, RB1.
PPARG is acted on by [activation] AJUBA, SIRT1, TNFRSF1A.
PPARG is acted on by [catalysis] PIAS1, PIAS2.
PPARG is acted on by [expression control, same complex, shared input] EP300.
PPARG is acted on by [expression control, same reaction] EGR1.
PPARG is acted on by [expression control] ESR2, JUND.
PPARG is functionally linked, without direction, to [activation, inhibition, shared input] JUN.
PPARG is functionally linked, without direction, to [activation, inhibition] CDK5.
PPARG is functionally linked, without direction, to [same complex, same reaction, shared input] CREBBP, HELZ2, NCOA1, NCOA2, PHLDA1, TBL1X, TBL1XR1.
PPARG is functionally linked, without direction, to [same complex, shared input] ABL1, ASH2L, CCNC, CDK19, CDK8, CHD7, DPY30, FAM120B, GPS2, H3-3A, H3C1, H3C15, H4C1, KDM6A, KMT2D, MED10, MED11, MED12, MED13, MED13L, MED14, MED15, MED16, MED17, MED18, MED19, MED20, MED21, MED22, MED23, MED24, MED25, MED26, MED27, MED28, MED29, MED30, MED31, MED4, MED6, MED7, MED8, MED9, NCOA3, NCOA4, NLK, PAGR1, PAXIP1, PPARGC1B, RBBP5, SETDB1, THRAP3, WDR5.
PPARG is functionally linked, without direction, to [same complex] RXRB, RXRG.
PPARG is functionally linked, without direction, to [same reaction] ATF2, CARM1, CCND3, CDK4, CEBPB, CHD9, EBF1, MAF1, PPARA, SMARCD3, TGS1, TP53.
PPARG is functionally linked, without direction, to [shared input] FABP4, SUMO1, UBE2I.
PPARG is inhibited by (-) [inhibition, same complex, same reaction, shared input] EBF2, HNRNPU.